The DUF1656 Potential Actinobacterial Antimicrobial Peptide (DUF1656) Family (TC 9.B.319)
============================================================

Transporter Classification Database family. Class 9: Incompletely Characterized Transport Systems; subclass 9.B: Putative transport proteins. 4 transport systems.

9.B.319.1.1  Uncharacterized protein of 85 aas and 1 TMS
  Example: UP of Phycicoccus jejuensis
  Protein: WP_030528851.1 - hypothetical protein - Phycicoccus jejuensis - 1 TMS

9.B.319.1.2  DUF1656 domain protein of 97 aas and 1 TMS.
  Example: DUF1656 protein of Micromonospora viridifaciens
  Protein: WP_089009294.1 - hypothetical protein - Micromonospora viridifaciens - 1 TMS

9.B.319.1.3  Uncharacterized protein of 90 aas
  Example: UP of Leucobacter musarum
  Protein: WP_053354072.1 - light-harvesting protein - Leucobacter musarum - 1 TMS

9.B.319.1.4  Uncharacterized protein of 73 aas and 1 TMS
  Example: UP of Streptacidiphilus jeojiense
  Protein: WP_037594321.1 - hypothetical protein - Streptacidiphilus jeojiense - 1 TMS